Schematic diagram of protoilludene biosynthesis via mevalonate (MVA) pathway
Combinatorial engineering of hybrid mevalonate pathways in Escherichiacoli for protoilludene production. Liyang Yang, et al. Microb Cell Fact. 2016;15:14. PMC4719686, F1

Schematic diagram of protoilludene biosynthesis via mevalonate (MVA) pathway. Protoilludene biosynthesis pathway is divided into three portions: MvU (acetyl-CoA to mevalonate), MvL (mevalonate to IPP and DMAPP) and AO (IPP and DMAPP to protoilludene). MvU portion is composed of MvaE (HMG-CoA reductase/acetyl-CoA acetyltransferase) and MvaS (HMG-CoA synthase). MvL portion is comprised of MvaK1 (mevalonate kinase), MvaK2 (phosphomevalonate kinase), MvaD (diphosphomevalonate decarboxylase) and IDI (IPP isomerase). AO portion consists of IspA (FPP synthase) and OMP7 (protoilludene synthase). Illudins, marasmanes and melleolides are protoilludene derivatives. Pathway intermediates for protoilludene synthesis are as follows: A-CoA, acetyl-CoA; AA-CoA, acetoacetyl-CoA; HMG-CoA, hydroxymethylglutaryl-CoA; MVAP, phosphomevalonate; MVAPP, diphosphomevalonate; IPP, isopentenyl diphosphate; DMAPP, dimethylallyl diphosphate; and FPP, farnesyl diphosphate. Solid and dashed arrows indicate the identified and unidentified reactions, respectively
